Altered, Meiotic chromosome dynamics leads to Increase, Oocyte apoptosis
Key event relationship 2383, AOP-Wiki
Upstream event: Altered, Meiotic chromosome dynamics
Downstream event: Increase, Oocyte apoptosis

Part of:
- Deposition of ionizing energy leads to population decline via impaired meiosis (AOP 396)